PNPLA4, patatin-like phospholipase domain containing 4 (Homo sapiens)
============================================================

Lipid-related gene in the LIPID MAPS Proteome Database (LMP006764). Gene ID 8228. UniProt P41247.

Synonyms: DXS1283E; GS2; iPLA2eta
Map Location: Xp22.3
EC Number: 3.1.1.3
Summary: This gene encodes a member of the patatin-like family of phospholipases. The encoded enzyme has both triacylglycerol lipase and transacylase activities and may be involved in adipocyte triglyceride homeostasis. Alternate splicing results in multiple transcript variants. A pseudogene of this gene is found on chromosome Y. [provided by RefSeq, Feb 2010]
Catalytic Activity: Triacylglycerol + H(2)O = diacylglycerol + a carboxylate.
Function: Lipid hydrolase.
Similarity: Contains 1 patatin domain.
Tissue Specificity: Expressed in all tissues examined, including heart, brain, placenta, lung, liver, muscle, kidney, pancreas and spleen.
KEGG pathways: Retinol metabolism
BioCyc pathways: triacylglycerol degradation
GO function: triglyceride lipase activity (IEA)
GO process: lipid catabolic process (IEA)
Domains: Acyl transferase/acyl hydrolase/lysophospholipase; Patatin/Phospholipase A2-related